RNF4 (ring finger protein 4)
Homo sapiens, PhosphoSitePlus regulatory sites

Protein type: EC 6.3.2.-; Ligase; Nuclear receptor co-regulator; Transcription factor; UBIQUITIN LIGASE; Ubiquitin conjugating system; Ubiquitin ligase
UniProt: P78317

Modified sites with a known effect (2):
- T26 phosphorylation: RTREATStPEISLEA | function: enzymatic activity, induced | note: regulates homologous recombination repair during S-phase | PMID 25948581
- T112 phosphorylation: DVYVTTHtPRNARDE | function: enzymatic activity, induced | note: regulates homologous recombination repair during S-phase | PMID 25948581
